Reaction: Gibberellin A12 aldehyde <-> Gibberellin A53 aldehyde (SABIO-RK)
Pathways: Diterpenoid biosynthesis
KEGG Reaction: R06328